Relations between molecules in a Homo sapiens pathway from INOH.
Pathway Commons derived these pairs by rule from the database's reactions. Any PMIDs belong to those reactions, and may not test the pair. Where INOH names a whole class, such as kinases, every member is listed, tested or not.

- D-Fructose 6-phosphate is consumed under control of PFKL, PFKM, PFKP.
- D-Fructose 1,6-bisphosphate is consumed under control of FBP1, FBP2.
- 6-O-phosphono-D-glucono-1,5-lactone is consumed under control of H6PD; PGLS [PMID 3932573, 10518023].
- 2-deoxy-D-ribose is consumed under control of RBKS [PMID 9693094].
- D-glucopyranose 6-phosphate is consumed under control of G6PD [PMID 8119488].
- D-ribofuranose is consumed under control of RBKS [PMID 17585908, 18560757].
- 6-phospho-D-gluconic acid is consumed under control of PGD.
- D-Fructose 6-phosphate is used to produce D-Fructose 1,6-bisphosphate.
- D-Fructose 1,6-bisphosphate is used to produce D-Fructose 6-phosphate.
- 6-O-phosphono-D-glucono-1,5-lactone is used to produce 6-phospho-D-gluconic acid.
- 2-deoxy-D-ribose is used to produce 2-Deoxy-D-ribose 5-phosphate.
- D-glucopyranose 6-phosphate is used to produce 6-O-phosphono-D-glucono-1,5-lactone.
- D-ribofuranose is used to produce D-Ribose 5-phosphate.
- 6-phospho-D-gluconic acid is used to produce D-ribulose 5-phosphate.
- Each of FBP1, FBP2 controls production of D-Fructose 6-phosphate.
- G6PD controls production of 6-O-phosphono-D-glucono-1,5-lactone [PMID 5666113, 10745013, 24066844].
- Each of H6PD, PGLS controls production of 6-phospho-D-gluconic acid.
- Each of PFKL, PFKM, PFKP controls production of D-Fructose 1,6-bisphosphate.
- PGD controls production of D-ribulose 5-phosphate.
- RBKS controls production of 2-Deoxy-D-ribose 5-phosphate, D-Ribose 5-phosphate.

Genes (10): FBP1, FBP2, G6PD, H6PD, PFKL, PFKM, PFKP, PGD, PGLS, RBKS
Small molecules (10): 2-Deoxy-D-ribose 5-phosphate; 2-deoxy-D-ribose; 6-O-phosphono-D-glucono-1,5-lactone; 6-phospho-D-gluconic acid; D-Fructose 1,6-bisphosphate; D-Fructose 6-phosphate; D-Ribose 5-phosphate; D-glucopyranose 6-phosphate; D-ribofuranose; D-ribulose 5-phosphate

Pathway: Pentose phosphate cycle ( Pentose phosphate cycle )